Reaction: UDPglucose + 3beta-Hydroxy-pregna-5,16-dien-20-one <-> UDP + 3beta-Hydroxy-pregna-5,16-dien-20-one 3beta-D-glucoside (SABIO-RK)
MetaNetX Reaction: MNXR144310

Arabidopsis thaliana: sterol 3beta-glucosyltransferase (EC 2.4.1.173).
  - UDPglucose + 3beta-Hydroxy-pregna-5,16-dien-20-one => UDP + 3beta-Hydroxy-pregna-5,16-dien-20-one 3beta-D-glucoside; rate law Michaelis-Menten; recombinant; pH 8, 37 °C; Km(3beta-Hydroxy-pregna-5,16-dien-20-one) 7e-06 M, Vmax 2.833e-11 mol s^-1 g^-1
Withania somnifera: sterol 3beta-glucosyltransferase (EC 2.4.1.173).
  - UDPglucose + 3beta-Hydroxy-pregna-5,16-dien-20-one => 3beta-Hydroxy-pregna-5,16-dien-20-one 3beta-D-glucoside + UDP; rate law Michaelis-Menten; recombinant; pH 8, 37 °C; Vmax 4.167e-11 mol s^-1 g^-1, Km(3beta-Hydroxy-pregna-5,16-dien-20-one) 1e-05 M
Also curated for: Arabidopsis thaliana EC 2.4.1.173 sterol 3beta-glucosyltransferase (PMID 17324374); Withania somnifera EC 2.4.1.173 sterol 3beta-glucosyltransferase (PMID 17324374).